Pathway figure: Model description of the protection of chrysanthemum extract BZE against liver damage
Paper: Chrysanthemum extract attenuates hepatotoxicity via inhibiting oxidative stress in vivo and in vitro. Zixia Tian, et al. Food Nutr Res. 2019;63:10.29219/fnr.v63.1667. PMC6475127, F8
Possible Mus musculus genes, matched automatically to the figure's text: Keap1, Bc1, Bax, 106821731

Caption: Model description of the protection of chrysanthemum extract BZE against liver damage. BZE promotes the activation of Nrf2 signaling pathway, upregulates the expression of antioxidant enzymes, or participates in the regulation of apoptosis genes expression, thereby enhancing the ability of cells to resist liver damage.
